2-oxoglutarate-dependent dioxygenase asL3 (gene ASL3, UniProt A0A2U8U2L3, HMDBP12635); also called Xenovulene A biosynthesis cluster protein L3

Organism: Sarocladium sp. 'schorii'
EC: 1.14.-.-
Specific function: 2-oxoglutarate-dependent dioxygenase; part of the gene cluster that mediates the biosynthesis of xenovulene A, an unusual meroterpenoid that has potent inhibitory effects on the human gamma-aminobutyrate A (GABAA) benzodiazepine receptor (PubMed:29773797). The first step of xenovulene A biosynthesis is the biosynthesis of 3-methylorcinaldehyde performed by the non-reducing polyketide synthase aspks1 (PubMed:17912413, PubMed:29773797, PubMed:20552126). The salicylate hydroxylase asL1 then catalyzes the oxidative dearomatization of 3-methylorcinaldehyde to yield a dearomatized hydroxycyclohexadione (PubMed:29773797). The 2-oxoglutarate-dependent dioxygenase asL3 further catalyzes the oxidative ring expansion to provide the first tropolone metabolite (PubMed:29773797). The cytochrome P450 monooxygenase asR2 allows the synthesis of tropolone hemiacetal (PubMed:29773797). In parallel, a previously unrecognised class of terpene cyclase, asR6, produces alpha-humulene from farnesylpyrophosphate (FPP) (PubMed:29773797). The putative Diels-Alderase asR5 probably catalyzes the formation of the tropolone-humulene skeleton by linking humulene and the polyketide moiety (PubMed:29773797). Oxidative-ring contractions catalyzed by asL4 and asL6 then processively remove carbon atoms from the polyketide to yield xenovulene A (PubMed:29773797).
Domains: 2OG-FeII_Oxy (PF03171), DIOX_N (PF14226)

Pathways:
terpenoid biosynthesis

Associated metabolites:
Benzodiazepine; Hemiacetal; Tropolone

Gene Ontology:
Biological process: terpenoid biosynthetic process
Molecular function: metal ion binding; dioxygenase activity

References:
PMID 17912413, PMID 29773797, PMID 9262310, PMID 20552126